Organism: Homo sapiens
Source: miRTarBase
Content: experimentally tested microRNA to target interactions; genes are those of the organism named

Repressed targets with strong evidence (1):
- PDLIM7 (PDZ and LIM domain 7): Immunoprecipitaion, qRT-PCR, Western blot; PMID 21379335

microRNA: ebv-miR-BHRF1-2-3p
